Transport, Lysosomal in an unnamed organism
Subsystem of Jerby2010_Liver_Metabolism (BioModels MODEL1009150002), a genome-scale metabolic model of an unnamed organism. It holds 19 reactions and 31 genes.

1. dihydrofolate reversible lysosomal transport
   7,8-Dihydrofolate [cytoplasm] <-> 7,8-Dihydrofolate [lysosome]

2. Glutamate transport, lysosomal
   L-Glutamate [lysosome] -> L-Glutamate [cytoplasm]

3. fatty acid intracellular transport
   R total [cytoplasm] <-> R total [lysosome]

4. sphingomyelin intracellular transport
   sphingomyelin (homo sapiens) [cytoplasm] <-> sphingomyelin (homo sapiens) [lysosome]

5. 7-glutamyl-DHF transport, lysosomal
   heptaglutamyl folate (DHF) [cytoplasm] -> heptaglutamyl folate (DHF) [lysosome]

6. 5,6,7,8-Tetrahydrofolate transport, diffusion, lysosomal
   5,6,7,8-Tetrahydrofolate [cytoplasm] <-> 5,6,7,8-Tetrahydrofolate [lysosome]

7. choline phosphate intracellular transport
   Choline phosphate [cytoplasm] <-> Choline phosphate [lysosome]

8. V-type ATPase, H+ transporting, lysosomal, EC 3.6.3.14
   ATP [cytoplasm] + H2O [cytoplasm] + 3 H+ [cytoplasm] -> ADP [cytoplasm] + 4 H+ [lysosome] + Phosphate [cytoplasm]
   Genes: (533.1 and 527.1 and 50617.1 and 8992.1 and 245972.1 or 533.1 and 527.1 and 50617.1 and 8992.1 and 9114.1 or 533.1 and 527.1 and 8992.1 and 535.1 and 245972.1 or 533.1 and 527.1 and 8992.1 and 535.1 and 9114.1 or 533.1 and 527.1 and 8992.1 and 50617.3 and 245972.1 or 533.1 and 527.1 and 8992.1 and 10312.1 and 9114.1 or 533.1 and 527.1 and 8992.1 and 245972.1 and 50617.2 or 533.1 and 527.1 and 8992.1 and 9114.1 and 23545.1 or 533.1 and 527.1 and 8992.1 and 10312.2 and 245972.1 or 533.1 and 527.1 and 8992.1 and 50617.3 and 9114.1 or 533.1 and 527.1 and 8992.1 and 245972.1 and 23545.1 or 533.1 and 527.1 and 8992.1 and 9114.1 and 50617.2 or 533.1 and 527.1 and 8992.1 and 10312.1 and 245972.1 or 533.1 and 527.1 and 8992.1 and 10312.2 and 9114.1) and (51382.1 and 9296.1 and 534.2 and 523.1 and 51606.1 and 90423.1 and 528.2 and 526.1 or 51382.1 and 9296.1 and 525.1 and 9550.1 and 90423.1 and 51606.2 and 523.1 and 528.2 or 51382.1 and 51606.3 and 9296.1 and 529.1 and 245973.1 and 525.1 and 523.1 and 127124.2 or 51382.1 and 9296.1 and 127124.2 and 529.1 and 528.1 and 523.1 and 51606.1 and 526.1 or 51382.1 and 9296.1 and 127124.1 and 245973.1 and 525.1 and 90423.1 and 51606.2 and 523.1 or 51382.1 and 51606.3 and 9296.1 and 127124.1 and 528.1 and 523.1 and 90423.1 and 526.1 or 51382.1 and 51606.3 and 9296.1 and 529.1 and 528.1 and 525.1 and 523.1 and 9550.1 or 51382.1 and 534.1 and 9296.1 and 90423.1 and 51606.2 and 523.1 and 526.1 and 528.2 or 51382.1 and 9296.1 and 529.1 and 528.1 and 525.1 and 523.1 and 51606.1 and 9550.1 or 51382.1 and 9296.1 and 525.1 and 90423.1 and 127124.2 and 51606.2 and 523.1 and 528.2 or 51382.1 and 9296.1 and 127124.1 and 525.1 and 529.1 and 523.1 and 51606.1 and 528.2 or 51382.1 and 51606.3 and 9296.1 and 529.1 and 534.2 and 245973.1 and 525.1 and 523.1 or 51382.1 and 51606.3 and 9296.1 and 127124.1 and 529.1 and 528.1 and 525.1 and 523.1 or 51382.1 and 9296.1 and 127124.1 and 245973.1 and 90423.1 and 51606.2 and 523.1 and 526.1 or 51382.1 and 534.1 and 9296.1 and 90423.1 and 51606.2 and 528.1 and 523.1 and 526.1 or 51382.1 and 51606.3 and 9296.1 and 127124.1 and 529.1 and 525.1 and 523.1 and 528.2 or 51382.1 and 534.1 and 9296.1 and 525.1 and 51606.2 and 529.1 and 528.1 and 523.1 or 51382.1 and 9296.1 and 245973.1 and 523.1 and 51606.1 and 90423.1 and 127124.2 and 526.1 or 51382.1 and 534.1 and 9296.1 and 529.1 and 528.1 and 523.1 and 51606.1 and 526.1 or 51382.1 and 9296.1 and 245973.1 and 523.1 and 51606.1 and 9550.1 and 90423.1 and 526.1 or 51382.1 and 9296.1 and 245973.1 and 525.1 and 127124.2 and 51606.2 and 529.1 and 523.1 or 51382.1 and 9296.1 and 127124.1 and 245973.1 and 529.1 and 523.1 and 51606.1 and 526.1 or 51382.1 and 9296.1 and 127124.2 and 529.1 and 523.1 and 51606.1 and 526.1 and 528.2 or 51382.1 and 9296.1 and 525.1 and 523.1 and 51606.1 and 9550.1 and 90423.1 and 528.2 or 51382.1 and 534.1 and 9296.1 and 525.1 and 90423.1 and 51606.2 and 523.1 and 528.2 or 51382.1 and 9296.1 and 127124.1 and 525.1 and 90423.1 and 51606.2 and 528.1 and 523.1 or 51382.1 and 51606.3 and 9296.1 and 529.1 and 245973.1 and 525.1 and 523.1 and 9550.1 or 51382.1 and 51606.3 and 9296.1 and 528.1 and 523.1 and 9550.1 and 90423.1 and 526.1 or 51382.1 and 9296.1 and 9550.1 and 529.1 and 528.1 and 523.1 and 51606.1 and 526.1 or 51382.1 and 9296.1 and 534.2 and 245973.1 and 523.1 and 51606.1 and 90423.1 and 526.1 or 51382.1 and 534.1 and 9296.1 and 245973.1 and 525.1 and 90423.1 and 51606.2 and 523.1 or 51382.1 and 9296.1 and 525.1 and 127124.2 and 51606.2 and 529.1 and 528.1 and 523.1 or 51382.1 and 51606.3 and 9296.1 and 529.1 and 523.1 and 9550.1 and 528.2 and 526.1 or 51382.1 and 51606.3 and 9296.1 and 529.1 and 528.1 and 534.2 and 523.1 and 526.1 or 51382.1 and 9296.1 and 525.1 and 127124.2 and 529.1 and 523.1 and 51606.1 and 528.2 or 51382.1 and 51606.3 and 9296.1 and 245973.1 and 523.1 and 9550.1 and 90423.1 and 526.1 or 51382.1 and 51606.3 and 9296.1 and 528.1 and 525.1 and 523.1 and 90423.1 and 127124.2 or 51382.1 and 9296.1 and 9550.1 and 51606.2 and 529.1 and 523.1 and 526.1 and 528.2 or 51382.1 and 51606.3 and 534.1 and 9296.1 and 529.1 and 245973.1 and 525.1 and 523.1 or 51382.1 and 51606.3 and 9296.1 and 529.1 and 525.1 and 523.1 and 127124.2 and 528.2 or 51382.1 and 9296.1 and 127124.1 and 90423.1 and 51606.2 and 528.1 and 523.1 and 526.1 or 51382.1 and 9296.1 and 245973.1 and 525.1 and 523.1 and 51606.1 and 90423.1 and 127124.2 or 51382.1 and 9296.1 and 127124.1 and 245973.1 and 525.1 and 51606.2 and 529.1 and 523.1 or 51382.1 and 9296.1 and 529.1 and 245973.1 and 525.1 and 523.1 and 51606.1 and 9550.1 or 51382.1 and 9296.1 and 245973.1 and 525.1 and 9550.1 and 90423.1 and 51606.2 and 523.1 or 51382.1 and 9296.1 and 534.2 and 245973.1 and 525.1 and 523.1 and 51606.1 and 90423.1 or 51382.1 and 51606.3 and 9296.1 and 245973.1 and 523.1 and 90423.1 and 127124.2 and 526.1 or 51382.1 and 534.1 and 9296.1 and 529.1 and 523.1 and 51606.1 and 526.1 and 528.2 or 51382.1 and 51606.3 and 9296.1 and 534.2 and 523.1 and 90423.1 and 528.2 and 526.1 or 51382.1 and 9296.1 and 525.1 and 9550.1 and 90423.1 and 51606.2 and 528.1 and 523.1 or 51382.1 and 9296.1 and 525.1 and 9550.1 and 51606.2 and 529.1 and 528.1 and 523.1 or 51382.1 and 534.1 and 9296.1 and 51606.2 and 529.1 and 528.1 and 523.1 and 526.1 or 51382.1 and 9296.1 and 534.2 and 245973.1 and 525.1 and 529.1 and 523.1 and 51606.1 or 51382.1 and 51606.3 and 9296.1 and 127124.1 and 529.1 and 523.1 and 528.2 and 526.1 or 51382.1 and 51606.3 and 9296.1 and 529.1 and 245973.1 and 523.1 and 9550.1 and 526.1 or 51382.1 and 51606.3 and 9296.1 and 523.1 and 90423.1 and 127124.2 and 528.2 and 526.1 or 51382.1 and 9296.1 and 525.1 and 90423.1 and 127124.2 and 51606.2 and 528.1 and 523.1 or 51382.1 and 9296.1 and 534.2 and 529.1 and 528.1 and 523.1 and 51606.1 and 526.1 or 51382.1 and 51606.3 and 9296.1 and 534.2 and 245973.1 and 525.1 and 523.1 and 90423.1 or 51382.1 and 9296.1 and 534.2 and 245973.1 and 529.1 and 523.1 and 51606.1 and 526.1 or 51382.1 and 9296.1 and 127124.1 and 529.1 and 523.1 and 51606.1 and 526.1 and 528.2 or 51382.1 and 534.1 and 9296.1 and 525.1 and 529.1 and 523.1 and 51606.1 and 528.2 or 51382.1 and 9296.1 and 245973.1 and 127124.2 and 529.1 and 523.1 and 51606.1 and 526.1 or 51382.1 and 51606.3 and 9296.1 and 529.1 and 528.1 and 534.2 and 525.1 and 523.1 or 51382.1 and 534.1 and 9296.1 and 51606.2 and 529.1 and 523.1 and 526.1 and 528.2 or 51382.1 and 534.1 and 9296.1 and 523.1 and 51606.1 and 90423.1 and 528.2 and 526.1 or 51382.1 and 9296.1 and 90423.1 and 127124.2 and 51606.2 and 528.1 and 523.1 and 526.1 or 51382.1 and 9296.1 and 127124.1 and 90423.1 and 51606.2 and 523.1 and 526.1 and 528.2 or 51382.1 and 9296.1 and 523.1 and 51606.1 and 9550.1 and 90423.1 and 528.2 and 526.1 or 51382.1 and 534.1 and 9296.1 and 245973.1 and 525.1 and 529.1 and 523.1 and 51606.1 or 51382.1 and 534.1 and 9296.1 and 245973.1 and 523.1 and 51606.1 and 90423.1 and 526.1 or 51382.1 and 9296.1 and 534.2 and 525.1 and 51606.2 and 529.1 and 528.1 and 523.1 or 51382.1 and 51606.3 and 534.1 and 9296.1 and 528.1 and 523.1 and 90423.1 and 526.1 or 51382.1 and 51606.3 and 534.1 and 9296.1 and 523.1 and 90423.1 and 528.2 and 526.1 or 51382.1 and 51606.3 and 9296.1 and 534.2 and 245973.1 and 523.1 and 90423.1 and 526.1 or 51382.1 and 9296.1 and 127124.1 and 245973.1 and 523.1 and 51606.1 and 90423.1 and 526.1 or 51382.1 and 9296.1 and 127124.1 and 245973.1 and 51606.2 and 529.1 and 523.1 and 526.1 or 51382.1 and 9296.1 and 525.1 and 9550.1 and 51606.2 and 529.1 and 523.1 and 528.2 or 51382.1 and 9296.1 and 534.2 and 525.1 and 90423.1 and 51606.2 and 528.1 and 523.1 or 51382.1 and 9296.1 and 534.2 and 90423.1 and 51606.2 and 528.1 and 523.1 and 526.1 or 51382.1 and 9296.1 and 534.2 and 525.1 and 523.1 and 51606.1 and 90423.1 and 528.2 or 51382.1 and 51606.3 and 9296.1 and 127124.1 and 529.1 and 528.1 and 523.1 and 526.1 or 51382.1 and 9296.1 and 525.1 and 523.1 and 51606.1 and 90423.1 and 127124.2 and 528.2 or 51382.1 and 534.1 and 9296.1 and 525.1 and 90423.1 and 51606.2 and 528.1 and 523.1 or 51382.1 and 534.1 and 9296.1 and 245973.1 and 51606.2 and 529.1 and 523.1 and 526.1 or 51382.1 and 51606.3 and 9296.1 and 525.1 and 523.1 and 9550.1 and 90423.1 and 528.2 or 51382.1 and 51606.3 and 534.1 and 9296.1 and 529.1 and 528.1 and 525.1 and 523.1 or 51382.1 and 51606.3 and 9296.1 and 245973.1 and 525.1 and 523.1 and 9550.1 and 90423.1 or 51382.1 and 9296.1 and 528.1 and 534.2 and 525.1 and 523.1 and 51606.1 and 90423.1 or 51382.1 and 9296.1 and 127124.1 and 525.1 and 51606.2 and 529.1 and 528.1 and 523.1 or 51382.1 and 534.1 and 9296.1 and 245973.1 and 525.1 and 51606.2 and 529.1 and 523.1 or 51382.1 and 9296.1 and 127124.2 and 51606.2 and 529.1 and 528.1 and 523.1 and 526.1 or 51382.1 and 51606.3 and 9296.1 and 529.1 and 245973.1 and 523.1 and 127124.2 and 526.1 or 51382.1 and 51606.3 and 9296.1 and 528.1 and 534.2 and 523.1 and 90423.1 and 526.1 or 51382.1 and 9296.1 and 245973.1 and 127124.2 and 51606.2 and 529.1 and 523.1 and 526.1 or 51382.1 and 51606.3 and 9296.1 and 127124.1 and 245973.1 and 523.1 and 90423.1 and 526.1 or 51382.1 and 51606.3 and 9296.1 and 127124.1 and 245973.1 and 525.1 and 523.1 and 90423.1 or 51382.1 and 9296.1 and 245973.1 and 525.1 and 90423.1 and 127124.2 and 51606.2 and 523.1 or 51382.1 and 9296.1 and 245973.1 and 525.1 and 523.1 and 51606.1 and 9550.1 and 90423.1 or 51382.1 and 51606.3 and 9296.1 and 529.1 and 528.1 and 523.1 and 9550.1 and 526.1 or 51382.1 and 9296.1 and 127124.1 and 529.1 and 528.1 and 523.1 and 51606.1 and 526.1 or 51382.1 and 9296.1 and 9550.1 and 90423.1 and 51606.2 and 528.1 and 523.1 and 526.1 or 51382.1 and 9296.1 and 528.1 and 523.1 and 51606.1 and 90423.1 and 127124.2 and 526.1 or 51382.1 and 9296.1 and 127124.1 and 528.1 and 525.1 and 523.1 and 51606.1 and 90423.1 or 51382.1 and 9296.1 and 534.2 and 51606.2 and 529.1 and 528.1 and 523.1 and 526.1 or 51382.1 and 9296.1 and 245973.1 and 9550.1 and 90423.1 and 51606.2 and 523.1 and 526.1 or 51382.1 and 9296.1 and 534.2 and 529.1 and 523.1 and 51606.1 and 526.1 and 528.2 or 51382.1 and 9296.1 and 528.1 and 523.1 and 51606.1 and 9550.1 and 90423.1 and 526.1 or 51382.1 and 9296.1 and 245973.1 and 9550.1 and 51606.2 and 529.1 and 523.1 and 526.1 or 51382.1 and 51606.3 and 9296.1 and 529.1 and 525.1 and 523.1 and 9550.1 and 528.2 or 51382.1 and 9296.1 and 9550.1 and 51606.2 and 529.1 and 528.1 and 523.1 and 526.1 or 51382.1 and 51606.3 and 9296.1 and 127124.1 and 529.1 and 245973.1 and 525.1 and 523.1 or 51382.1 and 51606.3 and 9296.1 and 529.1 and 534.2 and 245973.1 and 523.1 and 526.1 or 51382.1 and 9296.1 and 245973.1 and 525.1 and 9550.1 and 51606.2 and 529.1 and 523.1 or 51382.1 and 9296.1 and 523.1 and 51606.1 and 90423.1 and 127124.2 and 528.2 and 526.1 or 51382.1 and 9296.1 and 127124.2 and 51606.2 and 529.1 and 523.1 and 526.1 and 528.2 or 51382.1 and 51606.3 and 9296.1 and 523.1 and 9550.1 and 90423.1 and 528.2 and 526.1 or 51382.1 and 534.1 and 9296.1 and 525.1 and 51606.2 and 529.1 and 523.1 and 528.2 or 51382.1 and 51606.3 and 9296.1 and 534.2 and 525.1 and 523.1 and 90423.1 and 528.2 or 51382.1 and 534.1 and 9296.1 and 245973.1 and 525.1 and 523.1 and 51606.1 and 90423.1 or 51382.1 and 9296.1 and 528.1 and 534.2 and 523.1 and 51606.1 and 90423.1 and 526.1 or 51382.1 and 51606.3 and 9296.1 and 127124.1 and 528.1 and 525.1 and 523.1 and 90423.1 or 51382.1 and 9296.1 and 127124.1 and 525.1 and 90423.1 and 51606.2 and 523.1 and 528.2 or 51382.1 and 9296.1 and 534.2 and 525.1 and 529.1 and 523.1 and 51606.1 and 528.2 or 51382.1 and 9296.1 and 534.2 and 245973.1 and 51606.2 and 529.1 and 523.1 and 526.1 or 51382.1 and 9296.1 and 127124.1 and 525.1 and 51606.2 and 529.1 and 523.1 and 528.2 or 51382.1 and 51606.3 and 9296.1 and 525.1 and 523.1 and 90423.1 and 127124.2 and 528.2 or 51382.1 and 51606.3 and 534.1 and 9296.1 and 245973.1 and 525.1 and 523.1 and 90423.1 or 51382.1 and 534.1 and 9296.1 and 525.1 and 529.1 and 528.1 and 523.1 and 51606.1 or 51382.1 and 51606.3 and 9296.1 and 529.1 and 534.2 and 525.1 and 523.1 and 528.2 or 51382.1 and 9296.1 and 127124.1 and 245973.1 and 525.1 and 523.1 and 51606.1 and 90423.1 or 51382.1 and 9296.1 and 534.2 and 245973.1 and 525.1 and 90423.1 and 51606.2 and 523.1 or 51382.1 and 9296.1 and 529.1 and 245973.1 and 523.1 and 51606.1 and 9550.1 and 526.1 or 51382.1 and 9296.1 and 528.1 and 525.1 and 523.1 and 51606.1 and 9550.1 and 90423.1 or 51382.1 and 9296.1 and 529.1 and 523.1 and 51606.1 and 9550.1 and 528.2 and 526.1 or 51382.1 and 9296.1 and 245973.1 and 525.1 and 127124.2 and 529.1 and 523.1 and 51606.1 or 51382.1 and 9296.1 and 127124.1 and 51606.2 and 529.1 and 528.1 and 523.1 and 526.1 or 51382.1 and 51606.3 and 9296.1 and 529.1 and 534.2 and 523.1 and 528.2 and 526.1 or 51382.1 and 51606.3 and 534.1 and 9296.1 and 529.1 and 523.1 and 528.2 and 526.1 or 51382.1 and 51606.3 and 9296.1 and 529.1 and 528.1 and 525.1 and 523.1 and 127124.2 or 51382.1 and 9296.1 and 127124.1 and 528.1 and 523.1 and 51606.1 and 90423.1 and 526.1 or 51382.1 and 9296.1 and 127124.1 and 525.1 and 529.1 and 528.1 and 523.1 and 51606.1 or 51382.1 and 9296.1 and 534.2 and 90423.1 and 51606.2 and 523.1 and 526.1 and 528.2 or 51382.1 and 9296.1 and 525.1 and 127124.2 and 529.1 and 528.1 and 523.1 and 51606.1 or 51382.1 and 51606.3 and 9296.1 and 529.1 and 528.1 and 523.1 and 127124.2 and 526.1 or 51382.1 and 51606.3 and 534.1 and 9296.1 and 245973.1 and 523.1 and 90423.1 and 526.1 or 51382.1 and 9296.1 and 90423.1 and 127124.2 and 51606.2 and 523.1 and 526.1 and 528.2 or 51382.1 and 9296.1 and 127124.1 and 525.1 and 523.1 and 51606.1 and 90423.1 and 528.2 or 51382.1 and 51606.3 and 9296.1 and 245973.1 and 525.1 and 523.1 and 90423.1 and 127124.2 or 51382.1 and 9296.1 and 534.2 and 245973.1 and 525.1 and 51606.2 and 529.1 and 523.1 or 51382.1 and 9296.1 and 525.1 and 127124.2 and 51606.2 and 529.1 and 523.1 and 528.2 or 51382.1 and 51606.3 and 9296.1 and 127124.1 and 529.1 and 245973.1 and 523.1 and 526.1 or 51382.1 and 51606.3 and 9296.1 and 529.1 and 523.1 and 127124.2 and 528.2 and 526.1 or 51382.1 and 534.1 and 9296.1 and 245973.1 and 90423.1 and 51606.2 and 523.1 and 526.1 or 51382.1 and 9296.1 and 127124.1 and 523.1 and 51606.1 and 90423.1 and 528.2 and 526.1 or 51382.1 and 9296.1 and 534.2 and 525.1 and 51606.2 and 529.1 and 523.1 and 528.2 or 51382.1 and 9296.1 and 9550.1 and 90423.1 and 51606.2 and 523.1 and 526.1 and 528.2 or 51382.1 and 9296.1 and 534.2 and 51606.2 and 529.1 and 523.1 and 526.1 and 528.2 or 51382.1 and 9296.1 and 534.2 and 245973.1 and 90423.1 and 51606.2 and 523.1 and 526.1 or 51382.1 and 51606.3 and 9296.1 and 127124.1 and 525.1 and 523.1 and 90423.1 and 528.2 or 51382.1 and 9296.1 and 534.2 and 525.1 and 529.1 and 528.1 and 523.1 and 51606.1 or 51382.1 and 9296.1 and 529.1 and 525.1 and 523.1 and 51606.1 and 9550.1 and 528.2 or 51382.1 and 9296.1 and 528.1 and 525.1 and 523.1 and 51606.1 and 90423.1 and 127124.2 or 51382.1 and 51606.3 and 9296.1 and 528.1 and 523.1 and 90423.1 and 127124.2 and 526.1 or 51382.1 and 51606.3 and 534.1 and 9296.1 and 528.1 and 525.1 and 523.1 and 90423.1 or 51382.1 and 9296.1 and 127124.1 and 245973.1 and 525.1 and 529.1 and 523.1 and 51606.1 or 51382.1 and 51606.3 and 534.1 and 9296.1 and 525.1 and 523.1 and 90423.1 and 528.2 or 51382.1 and 51606.3 and 9296.1 and 528.1 and 525.1 and 523.1 and 9550.1 and 90423.1 or 51382.1 and 534.1 and 9296.1 and 528.1 and 523.1 and 51606.1 and 90423.1 and 526.1 or 51382.1 and 9296.1 and 127124.1 and 51606.2 and 529.1 and 523.1 and 526.1 and 528.2 or 51382.1 and 51606.3 and 534.1 and 9296.1 and 529.1 and 525.1 and 523.1 and 528.2 or 51382.1 and 51606.3 and 9296.1 and 528.1 and 534.2 and 525.1 and 523.1 and 90423.1 or 51382.1 and 51606.3 and 534.1 and 9296.1 and 529.1 and 528.1 and 523.1 and 526.1 or 51382.1 and 9296.1 and 534.2 and 525.1 and 90423.1 and 51606.2 and 523.1 and 528.2 or 51382.1 and 534.1 and 9296.1 and 528.1 and 525.1 and 523.1 and 51606.1 and 90423.1 or 51382.1 and 534.1 and 9296.1 and 525.1 and 523.1 and 51606.1 and 90423.1 and 528.2 or 51382.1 and 534.1 and 9296.1 and 245973.1 and 529.1 and 523.1 and 51606.1 and 526.1 or 51382.1 and 9296.1 and 245973.1 and 90423.1 and 127124.2 and 51606.2 and 523.1 and 526.1 or 51382.1 and 51606.3 and 9296.1 and 127124.1 and 523.1 and 90423.1 and 528.2 and 526.1 or 51382.1 and 51606.3 and 534.1 and 9296.1 and 529.1 and 245973.1 and 523.1 and 526.1)

9. hydrogen peroxide lysosomal transport via diffusion
   Hydrogen peroxide [cytoplasm] <-> Hydrogen peroxide [lysosome]

10. glucuronate transport into lysososme
   D-Glucuronate [cytoplasm] + H+ [cytoplasm] <-> D-Glucuronate [lysosome] + H+ [lysosome]
   Genes: 26503.1

11. 7-glutamyl-THF transport, lysosomal
   heptaglutamyl folate (THF) [cytoplasm] -> heptaglutamyl folate (THF) [lysosome]

12. 7-glutamyl-10FTHF transport, lysosomal
   10-formyltetrahydrofolate-[Glu](7) [cytoplasm] -> 10-formyltetrahydrofolate-[Glu](7) [lysosome]

13. Methanol transporter, lysosome
   Methanol [cytoplasm] <-> Methanol [lysosome]

14. N-acetyl-glucosamine lysosomal efflux
   N-Acetyl-D-glucosamine [lysosome] -> N-Acetyl-D-glucosamine [cytoplasm]

15. hyaluronan transport, extracellular to lysosome, EC 3.2.1.35
   hyaluronan [extracellular] -> hyaluronan [lysosome]

16. 10-Formyltetrahydrofolate lysosomal transport via diffusion
   10-Formyltetrahydrofolate [cytoplasm] <-> 10-Formyltetrahydrofolate [lysosome]

17. H2O transport, lysosomal
   H2O [cytoplasm] <-> H2O [lysosome]

18. formaldehyde transport via diffusion (lysosomall)
   Formaldehyde [lysosome] <-> Formaldehyde [cytoplasm]

19. sphingosine intracellular transport
   Sphingosine [cytoplasm] <-> Sphingosine [lysosome]